(-)-drimenol synthase
KEGG ortholog K22967
Symbol: TPS3
EC: 4.2.3.194
